Abat (MGI:MGI:2443582)
GO-CAM causal activity model. Organism: Mus musculus.

Other statements:
- Abat (located in mitochondrion (part of brain)) [PMID 14651853]
- Abat (located in mitochondrion (part of heart)) [PMID 14651853]
- Abat (located in mitochondrion (part of liver)) [PMID 14651853]
- Abat (located in mitochondrion (part of metanephros)) [PMID 14651853]
- Abat (located in mitochondrion) [PMID 18614015]